PHIP: pathway-derived functional interactions
Reactome functional interaction network. Organism: Homo sapiens.

PHIP is acted on by [expression control] CTCF, EP300, GABPA, RAD21.